miR-301 regulates the SIRT1/SOX2 pathway via CPEB1 in the breast cancer progression
PMC8313741

Text mining of the figure suggests these Homo sapiens genes: CPEB1, SIRT1, SOX2
